Organism: Methylococcus capsulatus (strain ATCC 33009 / NCIMB 11132 / Bath)

Sub-pathway: glycine from L-serine
Step 1 of 1: Serine hydroxymethyltransferase, gene glyA (MCA1660), UniProt Q607U4, EC 2.1.2.1
  (6R)-5,10-methylene-5,6,7,8-tetrahydrofolate + glycine + H2O = (6S)-5,6,7,8-tetrahydrofolate + L-serine [RHEA:15481]
  Cofactors: pyridoxal 5'-phosphate
  Location: Cytoplasm
  Function: Catalyzes the reversible interconversion of serine and glycine with tetrahydrofolate (THF) serving as the one-carbon carrier. This reaction serves as the major source of one-carbon groups required for the biosynthesis of purines, thymidylate, methionine, and other important biomolecules. Also exhibits THF-independent aldolase activity toward beta-hydroxyamino acids, producing glycine and aldehydes, via a retro-aldol mechanism.
  Evidence for the pathway: by sequence model

Pathway: glycine biosynthesis (amino-acid biosynthesis) in Methylococcus capsulatus (strain ATCC 33009 / NCIMB 11132 / Bath).
